MNXR155508: Diacylglycerol acylhydrolase (16:1(9Z)/16:0)

Reaction: hexadecanoate (MNXM108) + 1-acylglycerol (16:1(9Z)) (MNXM1093333) = 1,2-Diacyl-sn-glycerol(16:1(9Z)/16:0) (MNXM1091520) + H2O (WATER)
Not balanced or not checked.
Compounds:
- hexadecanoate (MNXM108; chebi:7896), C16H31O2, charge -1, SMILES CCCCCCCCCCCCCCCC(=O)[O-]
- 1-acylglycerol (16:1(9Z)) (MNXM1093333; biggM:mag1619Z)
- 1,2-Diacyl-sn-glycerol(16:1(9Z)/16:0) (MNXM1091520; biggM:12dgr1619Z160)
- H2O (WATER; mnx:WATER), H2O, charge 0, SMILES [H]O[H]

The same reaction in each source database:
- BiGG DAGAH_HDE_PALM_c (Diacylglycerol acylhydrolase (16:1(9Z)/16:0)): H+ + Hexadecanoate (n-C16:0) + 1-acylglycerol (16:1(9Z)) = H2O H2O + 1,2-Diacyl-sn-glycerol(16:1(9Z)/16:0)
